Fatty acid biosynthesis in Thermus thermophilus (strain ATCC 27634 / DSM 579 / HB8)

Class: Lipid metabolism

Member: Acyl carrier protein, gene acpP (TTHA0414), UniProt Q5SL79
  Location: Cytoplasm
  Function: Carrier of the growing fatty acid chain in fatty acid biosynthesis.
  Evidence for the pathway: by sequence model
